# 2,2-Dibutyl-3-(4-methoxyphenyl)-4-methyl-2H-1-benzopyran-7-ol acetate
KEGG compound C15061

Properties
- Formula: C27H34O4
- Exact mass: 422.2457
- Mol weight: 422.56

Cross-references
- PubChem: 17396058
- ChEBI: 79581
- J-GLOBAL: J2.791.799B
